Norselegiline
KEGG compound C15476

## Properties
Formula: C12H15N
Exact mass: 173.1204
Mol weight: 173.25

## Pathways
Catecholamine transferase inhibitors (map07216)

## Cross-references
CAS: 56862-28-3
PubChem: 17396470
ChEBI: 79968
J-GLOBAL: J324.820H
